Pathway: LPS lipid A biosynthesis
Organism: Streptococcus mutans serotype c (strain ATCC 700610 / UA159)

Class: Bacterial outer membrane biogenesis

Member: Bifunctional protein GlmU, gene glmU (SMU_1635), UniProt Q8DSX2, EC 2.7.7.23, 2.3.1.157
  alpha-D-glucosamine 1-phosphate + acetyl-CoA = N-acetyl-alpha-D-glucosamine 1-phosphate + CoA + H(+) [RHEA:13725]
  N-acetyl-alpha-D-glucosamine 1-phosphate + UTP + H(+) = UDP-N-acetyl-alpha-D-glucosamine + diphosphate [RHEA:13509]
  Cofactors: Mg(2+)
  Location: Cytoplasm
  Evidence for the pathway: by sequence model
